Benzoic acid: biotransformation pathway (enviPath, EAWAG-SOIL)

Under aerobic condition, benzoic acid was rapidly degraded in soil, with a half-life less than a day. It was mineralized to CO2 to a large extent. In some studies the natural substrate is not fully metabolized to CO2 but is incorporated to microorganisms as carbon source. In this case the rate of degradation, measured as CO2 evolution, decreases because the release of labelled carbon bound in microbes is slow.